RHEA:45812: very-long-chain (3R)-3-hydroxyacyl-CoA dehydratase

Enzyme classification: EC 4.2.1.134, very-long-chain (3R)-3-hydroxyacyl-CoA dehydratase
Equation: a very-long-chain (3R)-3-hydroxyacyl-CoA = a very-long-chain (2E)-enoyl-CoA + H2O
Left side:
- a very-long-chain (3R)-3-hydroxyacyl-CoA [very long-chain (R)-3-hydroxyacyl-CoA(4−)]: CHEBI:85440; formula C24H35N7O18P3SR, charge -4; SMILES *[C@@H](O)CC(=O)SCCNC(=O)CCNC(=O)[C@H](O)C(C)(C)COP(=O)([O-])OP(=O)([O-])OC[C@H]1O[C@@H](n2cnc3c(N)ncnc32)[C@H](O)[C@@H]1OP(=O)([O-])[O-]
Right side:
- a very-long-chain (2E)-enoyl-CoA [very long-chain 2,3-trans-enoyl CoA(4−)]: CHEBI:83728; formula C24H33N7O17P3SR, charge -4; SMILES */C=C/C(=O)SCCNC(=O)CCNC(=O)[C@H](O)C(C)(C)COP(=O)([O-])OP(=O)([O-])OC[C@H]1O[C@@H](n2cnc3c(N)ncnc32)[C@H](O)[C@@H]1OP(=O)([O-])[O-]
- H2O [water]: CHEBI:15377; formula H2O, charge 0; SMILES O
Reaction SMILES (left to right): *[C@@H](O)CC(=O)SCCNC(=O)CCNC(=O)[C@H](O)C(C)(C)COP(=O)([O-])OP(=O)([O-])OC[C@H]1O[C@@H](N2C=NC3=C2N=CN=C3N)[C@H](O)[C@@H]1OP(=O)([O-])[O-]>>*/C=C/C(=O)SCCNC(=O)CCNC(=O)[C@H](O)C(C)(C)COP(=O)([O-])OP(=O)([O-])OC[C@H]1O[C@@H](N2C=NC3=C2N=CN=C3N)[C@H](O)[C@@H]1OP(=O)([O-])[O-].[H]O[H]
Status: approved, chemically balanced.
Gene Ontology function: GO:0102158 very-long-chain (3R)-3-hydroxyacyl-CoA dehydratase activity
Cross-references: MetaCyc RXN-11750; KEGG R10827
Specific form of: a (3R)-3-hydroxyacyl-CoA = a (2E)-enoyl-CoA + H2O (RHEA:26526)
General form of 8 reaction(s):
- (3R)-hydroxytetracosanoyl-CoA = (2E)-tetracosenoyl-CoA + H2O (RHEA:39199)
- (3R)-hydroxyhexacosanoyl-CoA = (2E)-hexacosenoyl-CoA + H2O (RHEA:39211)
- (3R)-hydroxyoctacosanoyl-CoA = (2E)-octacosenoyl-CoA + H2O (RHEA:39223)
- (3R)-hydroxytriacontanoyl-CoA = (2E)-triacontenoyl-CoA + H2O (RHEA:39235)
- (3R)-hydroxy-(15Z)-tetracosenoyl-CoA = (2E,15Z)-tetracosadienoyl-CoA + H2O (RHEA:39271)
- (2E,6Z,9Z,12Z,15Z,18Z,21Z)-tetracosaheptaenoyl-CoA + H2O = (3R)-hydroxy-(6Z,9Z,12Z,15Z,18Z,21Z)-tetracosahexaenoyl-CoA (RHEA:79187)
- (2E,17Z)-hexacosadienoyl-CoA + H2O = (3R)-hydroxy-(17Z)-hexacosenoyl-CoA (RHEA:83119)
- (2E,6Z,9Z,12Z,15Z,18Z)-tetracosahexaenoyl-CoA + H2O = (3R)-hydroxy-(6Z,9Z,12Z,15Z,18Z)-tetracosapentaenoyl-CoA (RHEA:84379)

Enzymes curated in Swiss-Prot (27 proteins, 15 organisms):
- Homo sapiens (Human): HACD1, Very-long-chain (3R)-3-hydroxyacyl-CoA dehydratase 1 (B0YJ81; physiological direction left-to-right; experimental; PMID:18554506, PMID:23933735); HSD17B4, Peroxisomal multifunctional enzyme type 2 (P51659; physiological direction right-to-left; curator inference; PMID:11734571, PMID:9482850); HACD4, Very-long-chain (3R)-3-hydroxyacyl-CoA dehydratase 4 (Q5VWC8; physiological direction left-to-right; experimental; PMID:18554506); HACD2, Very-long-chain (3R)-3-hydroxyacyl-CoA dehydratase 2 (Q6Y1H2; physiological direction left-to-right; experimental; PMID:18554506); HACD3, Very-long-chain (3R)-3-hydroxyacyl-CoA dehydratase 3 (Q9P035; physiological direction left-to-right; experimental; PMID:18554506)
- Saccharomyces cerevisiae (strain ATCC 204508 / S288c) (Baker's yeast): PHS1, Very-long-chain (3R)-3-hydroxyacyl-CoA dehydratase PHS1 (P40857; experimental; PMID:17719544, PMID:18272525)
- Arabidopsis thaliana (Mouse-ear cress): PAS2, Very-long-chain (3R)-3-hydroxyacyl-CoA dehydratase PASTICCINO 2 (Q8VZB2; curator inference; PMID:18799749)
- Bos taurus (Bovine): HACD3, Very-long-chain (3R)-3-hydroxyacyl-CoA dehydratase 3 (A7YY55; physiological direction left-to-right; by similarity); HACD4, Very-long-chain (3R)-3-hydroxyacyl-CoA dehydratase 4 (Q0P5C7; physiological direction left-to-right; by similarity); HACD2, Very-long-chain (3R)-3-hydroxyacyl-CoA dehydratase 2 (Q2KIP8; physiological direction left-to-right; by similarity)
- Caenorhabditis elegans: hpo-8, Very-long-chain (3R)-3-hydroxyacyl-CoA dehydratase hpo-8 (O17040; by similarity)
- Canis lupus familiaris (Dog) (Canis familiaris): HACD1, Very-long-chain (3R)-3-hydroxyacyl-CoA dehydratase 1 (Q4W1W1; physiological direction left-to-right; by similarity)
- Danio rerio (Zebrafish) (Brachydanio rerio): hacd3, Very-long-chain (3R)-3-hydroxyacyl-CoA dehydratase (Q7SY06; physiological direction left-to-right; by similarity)
- Gallus gallus (Chicken): HACD3, Very-long-chain (3R)-3-hydroxyacyl-CoA dehydratase (Q5ZM57; physiological direction left-to-right; by similarity)
- Mus musculus (Mouse): Hacd4, Very-long-chain (3R)-3-hydroxyacyl-CoA dehydratase 4 (A2AKM2; physiological direction left-to-right; by similarity); Hsd17b4, Peroxisomal multifunctional enzyme type 2 (P51660; physiological direction right-to-left; by similarity); Hacd3, Very-long-chain (3R)-3-hydroxyacyl-CoA dehydratase 3 (Q8K2C9; physiological direction left-to-right; by similarity); Hacd2, Very-long-chain (3R)-3-hydroxyacyl-CoA dehydratase 2 (Q9D3B1; physiological direction left-to-right; by similarity); Hacd1, Very-long-chain (3R)-3-hydroxyacyl-CoA dehydratase 1 (Q9QY80; physiological direction left-to-right; by similarity)
- Oryza sativa subsp. japonica (Rice): PAS2B, Very-long-chain (3R)-3-hydroxyacyl-CoA dehydratase PASTICCINO 2B (Q5ZEJ0; by similarity); PAS2A, Very-long-chain (3R)-3-hydroxyacyl-CoA dehydratase PASTICCINO 2A (Q7XSZ4; by similarity)
- Ovis aries (Sheep): HACD1, Very-long-chain (3R)-3-hydroxyacyl-CoA dehydratase 1 (Q9N1R5; physiological direction left-to-right; by similarity)
- Pongo abelii (Sumatran orangutan) (Pongo pygmaeus abelii): HACD3, Very-long-chain (3R)-3-hydroxyacyl-CoA dehydratase 3 (Q5NVQ2; physiological direction left-to-right; by similarity); HACD2, Very-long-chain (3R)-3-hydroxyacyl-CoA dehydratase 2 (Q5RBK3; physiological direction left-to-right; by similarity)
- Rattus norvegicus (Rat): Hsd17b4, Peroxisomal multifunctional enzyme type 2 (P97852; physiological direction right-to-left; by similarity)
- Schizosaccharomyces pombe (strain 972 / ATCC 24843) (Fission yeast): SPBC19C2.15c, Probable very-long-chain (3R)-3-hydroxyacyl-CoA dehydratase (O14346; by similarity)
- Xenopus laevis (African clawed frog): hacd4, Very-long-chain (3R)-3-hydroxyacyl-CoA dehydratase (Q6GNB5; physiological direction left-to-right; by similarity)

Literature: PMID:18799749, PMID:18272525
